Curated chemical-gene interactions, Comparative Toxicogenomics Database
Organism: Danio rerio

Interactions in context:
- [Dihydro-beta-Erythroidine binds to and results in decreased activity of [CHRNA4 protein binds to CHRNB2 protein]] which results in decreased susceptibility to the compound (PMID 18671990)
- [methyllycaconitine binds to and results in decreased activity of CHRNA7 protein] which results in decreased susceptibility to the compound (PMID 18671990)

Effects on cell and tissue processes:
- the compound affects axon guidance, in Embryonic Structures, Motor Neurons (PMID 25668718)
- the compound affects chemosensory behavior (PMID 29499247)
- [the compound results in increased mechanosensory behavior] which results in increased habituation, in Body Regions (PMID 30954810)
- [the compound co-treated with Mecamylamine] results in decreased mechanosensory behavior, in Body Regions (PMID 30954810)
- [[the compound co-treated with Mecamylamine] results in decreased mechanosensory behavior] which results in decreased startle response, in Body Regions (PMID 30954810)
- the compound results in increased mechanosensory behavior, in Body Regions (PMID 30954810)
- the compound affects positive regulation of locomotion involved in locomotory behavior (PMID 29499247)

Compound: Nicotine (MeSH D009538)
